GDP-beta-L-galactose:hexose 1-phosphate guanylyltransferase
KEGG reaction R07678

Equation:
GDP-L-galactose + D-Mannose 1-phosphate <=> beta-L-Galactose 1-phosphate + GDP-mannose

Compounds:
GDP-mannose (C00096, C16H25N5O16P2)
D-Mannose 1-phosphate (C00636, C6H13O9P)
GDP-L-galactose (C02280, C16H25N5O16P2)
beta-L-Galactose 1-phosphate (C15926, C6H13O9P)

Substrate-product pairs:
GDP-L-galactose / beta-L-Galactose 1-phosphate (RC00002)

Pathways:
Ascorbate and aldarate metabolism (map00053)
Metabolic pathways (map01100)
Biosynthesis of secondary metabolites (map01110)
Biosynthesis of cofactors (map01240)

Modules:
Ascorbate biosynthesis, plants, fructose-6P => ascorbate (M00114)

Enzymes:
GDP-L-galactose/GDP-D-glucose: hexose 1-phosphate guanylyltransferase (EC 2.7.7.69)

Orthologs:
GDP-L-galactose phosphorylase (VTC2_5, K14190): Arabidopsis VTC2, VTC5

Cross-references:
RHEA: 27701
